Pathway figure: Transcriptomic-Wide Discovery of Direct and Indirect HuR RNA Targets in Activated CD4+ T Cells
Paper: Transcriptomic-Wide Discovery of Direct and Indirect HuR RNA Targets in Activated CD4+ T Cells. Patsharaporn Techasintana, et al. PLoS One. 2015;10(7):e0129321. PMC4498740, Fig 2
Text mining of the figure suggests these Homo sapiens genes: COMP, LAT, ECT

Caption: Significant pathway nodes are shaded according to size of fold change (red >1; green <1), with white nodes indicating genes that were not detected in the samples and gray indicating genes that were detected, but not significant. Nodes with multicolor gradients denote nodes with significant genes with fold changes in different directions (see for more details). Fold change is defined as KO/CTL (RNA-Seq) or IP/CTL (RIP-Seq). Colored double borders indicate that the molecule is a complex.
